C4B (Homo sapiens): relations recorded in Comparative Toxicogenomics Database
Gene-to-gene relations here were derived automatically, often by joining two papers through a shared chemical. They need not mean that one gene acts on the other.

C4B has its expression controlled by TGFB1 [PMID 30165855].
C4B has its state changed by ABCG2 [PMID 23896426, 37660740]; ATOX1 [PMID 23896426, 32278528]; ATP7A [PMID 11350187, 14985339, 15467011, 15923132, 21336677, 23345593 and 5 more]; ATP7B [PMID 16549536, 23896426, 24368744, 24522273, 32278528]; CA1 [PMID 23720494, 23896426]; CLDN3 [PMID 23053666, 23896426]; CLDN4 [PMID 23053666, 23896426]; EGF [PMID 1502195, 23896426]; ESR1 [PMID 23896426, 31689473]; GCLC [PMID 23896426]; HSPA1B [PMID 16513158, 23896426]; IFNA1 [PMID 16005709, 23896426]; IFNA13 [PMID 16005709, 23896426]; IFNG [PMID 19306086, 23896426]; IL1A [PMID 1502195, 9278552, 23896426]; IL1B [PMID 1502195, 23896426]; IL6 [PMID 16513158, 20471814, 21333594, 23896426]; LEP [PMID 10965932, 23896426]; MCOLN1 [PMID 20864526, 23896426]; MIR182 [PMID 22045813, 23896426]; MIR183 [PMID 22045813, 23896426]; MIR96 [PMID 22045813, 23896426]; MT1A [PMID 22995156, 23896426]; MT2A [PMID 20303360, 21328412, 23896426]; MTHFR [PMID 23896426, 24583748].
C4B has its state changed by NBDY [PMID 23720494, 23896426]; NGB [PMID 19154338, 23896426]; PPCDC [PMID 23720494, 23896426]; PSEN1 [PMID 21239495, 23896426]; SCO1 [PMID 21563821, 23896426]; SCO2 [PMID 21563821, 23345593, 23896426]; SELENBP1 [PMID 23720494, 23896426]; SLC11A2 [PMID 12388109, 19306086, 22562489, 23896426, 28904291]; SLC30A1 [PMID 18615482, 23896426]; SLC30A2 [PMID 17065149, 17126599, 17349999, 19494234, 19496757, 23896426]; SLC30A3 [PMID 17349999, 23896426]; SLC30A5 [PMID 17234632, 23896426]; SLC30A8 [PMID 16984975, 23896426]; SLC31A1 [PMID 23896426, 25594011, 32278528]; SLC31A2 [PMID 23896426, 24522273]; SLC39A1 [PMID 11301334, 12888280, 14525987, 15322118, 17126599, 23896426 and 1 more]; SLC39A14 [PMID 23896426, 28904291]; SLC39A4 [PMID 12801924, 14709598, 15322118, 17126599, 17202136, 23896426]; SLC39A6 [PMID 12839489, 17126599, 18272141, 23896426]; SLC39A8 [PMID 18390834, 22345571, 23896426, 26102734, 34822840]; SLC47A1 [PMID 23896426, 27871888]; SLC47A2 [PMID 23896426, 27871888]; SLC8A1 [PMID 10329968, 23896426]; SMIM1 [PMID 23720494, 23896426]; TNF [PMID 7532385, 16513158, 19306086, 22345571, 23896426].
C4B has its state changed by TRPM7 [PMID 23896426, 30770447, 32080757]; TRPV5 [PMID 23896426, 23968883]; TRPV6 [PMID 21146870, 23896426, 23968883].
C4B is affected by 17beta-estradiol [PMID 30165855]; 2-aminothiophenol [PMID 8435078]; Arsenic Trioxide [PMID 29633893]; Copper; D-penicillamine [PMID 8435078]; Zinc deficiency; acrolein [PMID 32699268]; alpha-pinene [PMID 32699268]; aristolochic acid A [PMID 33212167]; benzo[a]pyrene [PMID 19770486, 22316170, 23735875, 32234424]; bisphenol A [PMID 31715268]; cadmium atom; ivermectin [PMID 32959892]; lead(0) [PMID 28903495]; nickel atom; olanzapine [PMID 25821032]; ozone [PMID 32699268]; volatile organic compound [PMID 32699268].
C4B is in a complex with C1S.